A KEGG ortholog group

## Pathways
* Cytokine-cytokine receptor interaction (map04060)
* TGF-beta signaling pathway (map04350)
* Signaling pathways regulating pluripotency of stem cells (map04550)
* map04900 (map04900)

## Functional classification
* KEGG Orthology (KO) > Brite Hierarchies > Protein families: signaling and cellular processes > Cytokines and neuropeptides
* Cytokines and neuropeptides > Cytokines > Transforming growth factors (RSTK binding)

Name of this ortholog: inhibin beta E chain
KEGG ortholog K22689
Symbol: INHBE

## Genes in model organisms
* Homo sapiens (human): INHBE
* Mus musculus (house mouse): Inhbe
* Rattus norvegicus (rat): Inhbe

## References
* Hashimoto O et al. cDNA cloning and expression of human activin betaE subunit. Mol Cell Endocrinol 194:117-22 (2002) doi:10.1016/S0303-7207(02)00157-0
